A human gene variant entry

Variations:
mutations; OmimVar: 190181

Networks:
TGFB signaling (nt06507)

Diseases:
Loeys-Dietz syndrome (H00800)
Familial thoracic aortic aneurysm and dissection (H00801)

Name of this variant: TGFBR1 mutation
KEGG variant 7046v2, Homo sapiens
Type: Loss of function
Gene: TGFBR1  TGF-beta receptor type-1 isoform 1 precursor

References:
Harradine KA and Akhurst RJ. Mutations of TGFbeta signaling molecules in human disease. Ann Med 38:403-14 (2006) doi:10.1080/07853890600919911
